1-butanol autotrophic biosynthesis (engineered) (MetaCyc pathway; reactions matched in BKMS-react)

- phosphoglycerate mutase (2,3-diphosphoglycerate-dependent) (EC 5.4.2.11) [Homo sapiens PGAM1, PGAM2, PGAM4, BPGM; Mus musculus Pgam1, Pgam2, Bpgm; Saccharomyces cerevisiae S288C GPM1, GPM2, GPM3; Escherichia coli K-12 gpmA; Arabidopsis thaliana gpmA1, gpmA2]; phosphoglycerate mutase (2,3-diphosphoglycerate-independent) (EC 5.4.2.12) [Escherichia coli K-12 gpmI; Arabidopsis thaliana PGM1, PGM2; Bacillus subtilis subsp. subtilis str. 168 gpmI]: 2-phospho-D-glycerate = 3-phospho-D-glycerate
   note: natural substrates
   ids: KEGG R01518; MetaCyc 3PGAREARR-RXN,RXN-15513; SABIO-RK 7641; BRENDA BR17
- phosphopyruvate hydratase (EC 4.2.1.11) [Homo sapiens ENO4, ENO1, ENO3, ENO2; Mus musculus Eno4, Eno1, Eno3, Eno2; Saccharomyces cerevisiae S288C ENO1, ENO2, ERR1, ERR2, ERR3; Escherichia coli K-12 eno; Arabidopsis thaliana ENO1, ENO2, ENO3; Bacillus subtilis subsp. subtilis str. 168 eno]: 2-phospho-D-glycerate = phosphoenolpyruvate + H2O
   note: natural substrates
   ids: KEGG R00658; MetaCyc 2PGADEHYDRAT-RXN; SABIO-RK 8; BRENDA BR3384
- pyruvate kinase (EC 2.7.1.40) [Homo sapiens PKM, PKLR; Mus musculus Pkm, Pklr; Saccharomyces cerevisiae S288C CDC19, PYK2; Escherichia coli K-12 pykF, pykA; Arabidopsis thaliana At4g26390, PKP1, PKP2, PKP3, PKP4; Bacillus subtilis subsp. subtilis str. 168 pyk]: ATP + pyruvate = ADP + phosphoenolpyruvate
   note: natural substrates
   ids: KEGG R00200; MetaCyc PEPDEPHOS-RXN; SABIO-RK 9; BRENDA BR47778
- pyruvate dehydrogenase system (EC 1.2.1.104); pyruvate dehydrogenase (acetyl-transferring) (EC 1.2.4.1) [Homo sapiens PDHA2, PDHA1, PDHB; Mus musculus Pdha2, Pdha1, Pdhb; Saccharomyces cerevisiae S288C PDA1, PDB1; Escherichia coli K-12 aceE; Arabidopsis thaliana E1 ALPHA, IAR4, PDH-E1 ALPHA, PDH2, PDH-E1 BETA, E1-BETA-2; Bacillus subtilis subsp. subtilis str. 168 pdhA, pdhB]; oxoglutarate dehydrogenase (succinyl-transferring) (EC 1.2.4.2) [Homo sapiens OGDH, OGDHL; Mus musculus Ogdh; Saccharomyces cerevisiae S288C KGD1; Escherichia coli K-12 sucA; Bacillus subtilis subsp. subtilis str. 168 odhA]; 3-methyl-2-oxobutanoate dehydrogenase (2-methylpropanoyl-transferring) (EC 1.2.4.4) [Homo sapiens BCKDHA, BCKDHB; Mus musculus Bckdha, Bckdhb; Arabidopsis thaliana At1g21400, At5g09300, BCDH BETA1, DIN4; Bacillus subtilis subsp. subtilis str. 168 bfmBAA, bfmBAB]: pyruvate + CoA + NAD+ = acetyl-CoA + CO2 + NADH
   note: multienzyme system   multi-step reaction (see R01699+R02569+R07618); natural substrates, multi-step reaction
   ids: KEGG R00209; MetaCyc PYRUVDEH-RXN; SABIO-RK 523; BRENDA BR53165
- phosphoglycerate kinase (GTP) (EC 2.7.2.10); phosphoglycerate kinase (EC 2.7.2.3) [Homo sapiens PGK1, PGK2; Mus musculus Pgk1, Pgk2; Saccharomyces cerevisiae S288C PGK1; Escherichia coli K-12 pgk; Arabidopsis thaliana PGK1, At1g56190, PGK3; Bacillus subtilis subsp. subtilis str. 168 pgk]: ATP + 3-phospho-D-glycerate = ADP + 3-phospho-D-glyceroyl phosphate
   note: natural substrates
   ids: KEGG R01512; MetaCyc PHOSGLYPHOS-RXN; SABIO-RK 6,7644; BRENDA BR47826,BS422744
Gene names in square brackets are Swiss-Prot proteins with that EC number.